CSF2RB: innate immunity interactions
Curated in InnateDB. Organism: Homo sapiens.

BCR interacts with CSF2RB (physical association). anti bait coimmunoprecipitation, hematopoietic progenitor cell, PMID 8758906
CEBPE interacts with CSF2RB (transcriptional regulation; CSF2RB dna). electrophoretic mobility supershift assay, myeloblast, promyelocytic leukemia cell line, PMID 10453008
CSF2RB interacts with CEBPA (transcriptional regulation; CSF2RB dna). electrophoretic mobility supershift assay, myeloblast, promyelocytic leukemia cell line, PMID 10453008
CSF2RB interacts with CEBPB (transcriptional regulation; CSF2RB dna). electrophoretic mobility supershift assay, myeloblast, promyelocytic leukemia cell line, PMID 10453008
CSF2RB interacts with LCP1 (physical association). anti bait coimmunoprecipitation, eosinophil, PMID 21525390
CSF2RB interacts with SHC1 (physical association). pull down, fibroblast, kidney, PMID 8647804; affinity chromatography technology, PMID 10704825
CSF2RB interacts with TRAF6 (physical association). anti tag coimmunoprecipitation, fibroblast, embryonic fibroblast cell line, PMID 20622119
CSF2RB physically interacts with Jak2 (physical interaction). coimmunoprecipitation, epithelial cell, ovary, PMID 8007942
Complex of 3 interactors (physical association; CSF2 rna). x-ray crystallography, PMID 18692472; saturation binding, myeloblast, promyelocytic leukemia cell line, PMID 10572088
Complex of 3 interactors (physical association; IL5 dna). protein cross-linking with a bifunctional reagent, kidney cell line, PMID 1495999
Complex of 5 interactors (physical association; CSF2RB dna). anti bait coimmunoprecipitation, eosinophil, peripheral blood, PMID 18322230
Complex of 6 interactors (physical association). anti bait coimmunoprecipitation, eosinophil, PMID 21525390
Phosphorylation of CSF2RB by BCR (phosphorylation reaction; BCR as enzyme, CSF2RB as enzyme target). protein kinase assay, hematopoietic progenitor cell, PMID 8758906